Reaction: 1,2-Diacyl-sn-glycerol(18:1(9Z)/22:6(4Z,7Z,10Z,13Z,16Z,19Z)) (MNXM1091550) + ATP (MNXM3) = 1-9-octadecenoyl-2-4,7,10,13,16,19-docosahexaenoyl-sn-glycerol-3-phosphate (MNXM1093560) + ADP (MNXM40333)
Not balanced or not checked.
Compounds:
- 1,2-Diacyl-sn-glycerol(18:1(9Z)/22:6(4Z,7Z,10Z,13Z,16Z,19Z)) (MNXM1091550; biggM:12dgr1819Z226n3)
- ATP (MNXM3; chebi:30616), C10H12N5O13P3, charge -4, SMILES NC1=NC=NC2=C1N=CN2[C@@H]1O[C@H](COP(=O)([O-])OP(=O)([O-])OP(=O)([O-])[O-])[C@@H](O)[C@H]1O
- 1-9-octadecenoyl-2-4,7,10,13,16,19-docosahexaenoyl-sn-glycerol-3-phosphate (MNXM1093560; biggM:pa1819Z226n3)
- ADP (MNXM40333; chebi:456216), C10H12N5O10P2, charge -3, SMILES NC1=NC=NC2=C1N=CN2[C@@H]1O[C@H](COP(=O)([O-])OP(=O)([O-])[O-])[C@@H](O)[C@H]1O

The same reaction in each source database:
- BiGG: ADP C10H12N5O10P2 + H+ + 1-9-octadecenoyl-2-4,7,10,13,16,19-docosahexaenoyl-sn-glycerol-3-phosphate = ATP C10H12N5O13P3 + 1,2-Diacyl-sn-glycerol(18:1(9Z)/22:6(4Z,7Z,10Z,13Z,16Z,19Z))

Names: Diacylglycerol kinase(18:1(9Z)/22:6(4Z,7Z,10Z,13Z,16Z,19Z))

Source identifiers: BiGG DAGK_OLE_DHA_c
MetaNetX MNXR155635
